Caption: After N. bombycis oral infection, the invasive spores affected the expression of genes involved in the JH biosynthesis and metabolism pathway and may perturb the silkworm hormonal balance. In addition, the basal metabolisms of host cells were disturbed and spores execute the life cycle at intra-cellular. To combat proliferous microsporidia, the silkworm activated Toll and JAK/STAT signaling pathway and secreted the antimicrobial peptides. The serine protease cascade melanization pathway was also induced, but the secreted serpins of the invasive N. bombycis may participate in inhibiting the activity of silkworm serine proteases and then disturb the conversion of PPO to active PO. Meanwhile, the cells could also release the cellular immune effectors, such as lysozymes, IRPs and immunoglobulins to manage the microsporidia.
Paper: Genome-Wide Transcriptional Response of Silkworm (Bombyx mori) to Infection by the Microsporidian Nosema bombycis . Zhengang Ma, et al. PLoS One. 2013;8(12):e84137. PMC3875524, F10
Pathway figure: Genome-Wide Transcriptional Response of Silkworm (Bombyx mori) to Infection by the Microsporidian Nosema bombycis
